Pathway figure: Ingenuity Pathway Analysis downstream function prediction of the overlapping differentially expressed genes from the liver 3 h heat-control contrast and 4-week to 3 h control time contrast
Paper: Transcriptome Response of Liver and Muscle in Heat-Stressed Laying Hens. Yan Wang, et al. Genes (Basel). 2021 Feb;12(2):255. PMC7916550, F5
Text mining of the figure suggests these Homo sapiens genes: LOXL2, PAPLN, COL10A1, ZC3H12B, MC5R, SGCG, EPS15L1, TGFBR2, NMRK2, GRHPR, TUFT1, TIMM10, PIKFYVE, DZIP1, H6PD, CPEB3, MICOS13, RBP5, SLIRP, CENPK, CDKN2B, RRM2, NIP7, GINS1

Caption: Ingenuity Pathway Analysis downstream function prediction of the overlapping differentially expressed genes from the liver 3 h heat-control contrast and 4-week to 3 h control time contrast. Table above the network legend shows the top 3 predictions and the bolded function prediction is displayed in the network.
